Organism: Mus musculus

Ligands in cell-cell communication lists:
- Apoe (Apolipoprotein E): listed by Baccin 2020, Cain 2020, CellTalkDB, ConnectomeDB2025, LIANA mouse consensus, NicheNet v1, OmniPath ligrecextra, Skelly 2018; inferred from the human pair; stimulation; secreted ligand; curators' verdict: correct; PMID 16930450, 11294867, 11557679, 17326667
- Lrpap1 (Alpha-2-macroglobulin receptor-associated protein): listed by Cain 2020, LIANA mouse consensus, NicheNet v1, OmniPath ligrecextra, Skelly 2018; predicted; PMID 11557679, 8940146, 33961781, 26858303, 17326667, 11294867
- App (Amyloid-beta precursor protein): listed by CellChatDB v2, CellTalkDB, NicheNet v1; APP signalling; cell-cell contact; predicted; PMID 24523320, 24833601, 16174740, 16489755, 28799085, 16407538, 23813966
- Clcf1 (Cardiotrophin-like cytokine factor 1): listed by ConnectomeDB2025, LIANA mouse consensus; inferred from the human pair; PMID 26858303
- Gdnf (Glial cell line-derived neurotrophic factor): listed by CellTalkDB; PMID 21994944
- Mdk (Midkine): listed by LIANA mouse consensus
- Rspo1 (R-spondin-1): listed by NicheNet v1; predicted
- Wisp3: listed by NicheNet v1; predicted

Receptor: Sorl1
Protein name: Sortilin-related receptor